Regulated entity: Nucleosome_H3.1t variant
Type: complex
Organism: Homo sapiens
Identifier: SIGNOR-C325
Members: H2AC4, H2BC11, H4C1, H3-4

Curated causal relations that act on it:
- H2AC4 (Histone H2A type 1-B/E) is a component of Nucleosome_H3.1t variant (complex).
  Evidence (PMID 20498094; in vitro): A histone H3 variant, H3T, is highly expressed in the testis, suggesting that it may play an important role in the chromatin reorganization required for meiosis and/or spermatogenesis. In the present study, we found that the nucleosome containing human H3T is significantly unstable both in vitro and in vivo, as compared to the conventional nucleosome containing H3.1.
- H2BC11 (Histone H2B type 1-J) is a component of Nucleosome_H3.1t variant (complex).
  Evidence (PMID 20498094; in vitro): A histone H3 variant, H3T, is highly expressed in the testis, suggesting that it may play an important role in the chromatin reorganization required for meiosis and/or spermatogenesis. In the present study, we found that the nucleosome containing human H3T is significantly unstable both in vitro and in vivo, as compared to the conventional nucleosome containing H3.1.
- H3-4 (Histone H3.1t) is a component of Nucleosome_H3.1t variant (complex).
  Evidence (PMID 20498094; in vitro): A histone H3 variant, H3T, is highly expressed in the testis, suggesting that it may play an important role in the chromatin reorganization required for meiosis and/or spermatogenesis. In the present study, we found that the nucleosome containing human H3T is significantly unstable both in vitro and in vivo, as compared to the conventional nucleosome containing H3.1.
- H4C1 (Histone H4) is a component of Nucleosome_H3.1t variant (complex).
  Evidence (PMID 20498094; in vitro): A histone H3 variant, H3T, is highly expressed in the testis, suggesting that it may play an important role in the chromatin reorganization required for meiosis and/or spermatogenesis. In the present study, we found that the nucleosome containing human H3T is significantly unstable both in vitro and in vivo, as compared to the conventional nucleosome containing H3.1.